Signed pathway graph from Reactome. Organism: Homo sapiens.

ATP activates or gives rise to (+) ADP; NUMA1
Cyclin B1:phospho-Cdc2(Thr 161) activates or gives rise to (+) NUMA1
NUMA1 activates or gives rise to (+) ADP; NUMA1
NuMA-bound microtubules is a complex of centrosome-nucleated microtubules, NuMA homodimer

Genes (1): NUMA1

Pathway: Recruitment of NuMA to mitotic centrosomes